RGMA
Organism: Homo sapiens
Protein name: Repulsive guidance molecule A

Ligands in cell-cell communication lists:
- BMP2 (Bone morphogenetic protein 2): listed by ConnectomeDB2025, NicheNet v1; predicted; PMID 23029472
- NEO1 (Neogenin): listed by Baccin 2019 (via LIANA), HPMR (via LIANA); most lists have ligand and receptor the other way round
- BMP4 (Bone morphogenetic protein 4): listed by ConnectomeDB2025; PMID 23029472
- BMP5 (Bone morphogenetic protein 5): listed by ConnectomeDB2025; PMID 23029472
- BMP6 (Bone morphogenetic protein 6): listed by ConnectomeDB2025; PMID 23029472
- BMP7 (Bone morphogenetic protein 7): listed by ConnectomeDB2025; PMID 23029472